ZNF805: pathway-derived functional interactions
Reactome functional interaction network. Organism: Homo sapiens.

ZNF805 is acted on by [expression control] BHLHE40, CEBPB, CTCF, EP300, FOSL2, FOXA1, FOXA2, HEY1, HNF4A, HNF4G, HSF1, JUND, MAFF, MAFK, MYC, RAD21, RFX5, RXRA, SIN3A, SP1, SREBF1, TCF7L2, USF1, USF2.